One subsystem of OptFlux repository model iLB1027, a genome-scale metabolic model of an organism that the file does not name: 78 reactions and 12 genes.
The model file names no subsystems; reactions are grouped by the subsystem or pathway that their identifiers have in BiGG, VMH, KEGG or MetaCyc, so a group may be only a fragment of its pathway.

1. Triacylglycerol acylhydrolase (20:5(5Z,8Z,11Z,14Z,17Z)/20:5(5Z,8Z,11Z,14Z,17Z)/18:2(9Z,12Z))
   Triacylglycerol (20:5(5Z,8Z,11Z,14Z,17Z)/20:5(5Z,8Z,11Z,14Z,17Z)/18:2(9Z,12Z)) + H2O -> H+ + (9Z,12Z)-octadecadienoate + 1,2-Diacyl-sn-glycerol(20:5(5Z,8Z,11Z,14Z,17Z)/20:5(5Z,8Z,11Z,14Z,17Z))  (cytoplasm)
   Genes: (((((G_300209 or G_300343) or G_309283) or G_304803) or G_303351) or G_303272) or G_302917

2. Diacylglycerol acylhydrolase (20:5(5Z,8Z,11Z,14Z,17Z)/20:5(5Z,8Z,11Z,14Z,17Z))
   1,2-Diacyl-sn-glycerol(20:5(5Z,8Z,11Z,14Z,17Z)/20:5(5Z,8Z,11Z,14Z,17Z)) + H2O -> H+ + 1-acylglycerol (20:5(5Z,8Z,11Z,14Z,17Z)) + (5Z,8Z,11Z,14Z,17Z)-eicosapentaenoic acid  (cytoplasm)
   Genes: (((((G_300209 or G_300343) or G_309283) or G_304803) or G_308578) or G_305547) or G_302917

3. 1-acylglycerol acylhydrolase (20:5(5Z,8Z,11Z,14Z,17Z))
   1-acylglycerol (20:5(5Z,8Z,11Z,14Z,17Z)) + H2O -> H+ + Glycerol + (5Z,8Z,11Z,14Z,17Z)-eicosapentaenoic acid  (cytoplasm)
   Genes: ((((G_300209 or G_300343) or G_302037) or G_302917) or G_309400) or G_303719

4. Triacylglycerol acylhydrolase (16:1(9Z)/16:1(9Z)/18:3(6Z,9Z,12Z))
   Triacylglycerol (16:1(9Z)/16:1(9Z)/18:3(6Z,9Z,12Z)) + H2O -> H+ + (6Z,9Z,12Z)-octadecatrienoic acid + 1,2-Diacyl-sn-glycerol(16:1(9Z)/16:1(9Z))  (cytoplasm)
   Genes: (((((G_300209 or G_300343) or G_309283) or G_304803) or G_303351) or G_303272) or G_302917

5. Diacylglycerol acylhydrolase (16:1(9Z)/16:1(9Z))
   H2O + 1,2-Diacyl-sn-glycerol(16:1(9Z)/16:1(9Z)) -> (9Z)-hexadecenoate + H+ + 1-acylglycerol (16:1(9Z))  (cytoplasm)
   Genes: (((((G_300209 or G_300343) or G_309283) or G_304803) or G_308578) or G_305547) or G_302917

6. 1-acylglycerol acylhydrolase (16:1(9Z))
   1-acylglycerol (16:1(9Z)) + H2O -> (9Z)-hexadecenoate + H+ + Glycerol  (cytoplasm)
   Genes: ((((G_300209 or G_300343) or G_302037) or G_302917) or G_309400) or G_303719

7. Triacylglycerol acylhydrolase (20:5(5Z,8Z,11Z,14Z,17Z)/20:5(5Z,8Z,11Z,14Z,17Z)/22:6(4Z,7Z,10Z,13Z,16Z,19Z))
   Triacylglycerol (20:5(5Z,8Z,11Z,14Z,17Z)/20:5(5Z,8Z,11Z,14Z,17Z)/22:6(4Z,7Z,10Z,13Z,16Z,19Z)) + H2O -> H+ + (4Z,7Z,10Z,13Z,16Z,19Z)-docosahexaenoate + 1,2-Diacyl-sn-glycerol(20:5(5Z,8Z,11Z,14Z,17Z)/20:5(5Z,8Z,11Z,14Z,17Z))  (cytoplasm)
   Genes: (((((G_300209 or G_300343) or G_309283) or G_304803) or G_303351) or G_303272) or G_302917

8. Triacylglycerol acylhydrolase (16:1(9Z)/20:5(5Z,8Z,11Z,14Z,17Z)/16:0)
   Triacylglycerol (16:1(9Z)/20:5(5Z,8Z,11Z,14Z,17Z)/16:0) + H2O -> 1,2-Diacyl-sn-glycerol(16:1(9Z)/20:5(5Z,8Z,11Z,14Z,17Z)) + Hexadecanoate (C16:0) + H+  (cytoplasm)
   Genes: (((((G_300209 or G_300343) or G_309283) or G_304803) or G_303351) or G_303272) or G_302917

9. Diacylglycerol acylhydrolase (16:1(9Z)/20:5(5Z,8Z,11Z,14Z,17Z))
   1,2-Diacyl-sn-glycerol(16:1(9Z)/20:5(5Z,8Z,11Z,14Z,17Z)) + H2O -> H+ + (5Z,8Z,11Z,14Z,17Z)-eicosapentaenoic acid + 1-acylglycerol (16:1(9Z))  (cytoplasm)
   Genes: (((((G_300209 or G_300343) or G_309283) or G_304803) or G_308578) or G_305547) or G_302917

10. Triacylglycerol acylhydrolase (16:1(9Z)/20:5(5Z,8Z,11Z,14Z,17Z)/22:6(4Z,7Z,10Z,13Z,16Z,19Z))
   Triacylglycerol (16:1(9Z)/20:5(5Z,8Z,11Z,14Z,17Z)/22:6(4Z,7Z,10Z,13Z,16Z,19Z)) + H2O -> 1,2-Diacyl-sn-glycerol(16:1(9Z)/20:5(5Z,8Z,11Z,14Z,17Z)) + H+ + (4Z,7Z,10Z,13Z,16Z,19Z)-docosahexaenoate  (cytoplasm)
   Genes: (((((G_300209 or G_300343) or G_309283) or G_304803) or G_303351) or G_303272) or G_302917

11. Triacylglycerol acylhydrolase (16:1(9Z)/20:5(5Z,8Z,11Z,14Z,17Z)/20:5(5Z,8Z,11Z,14Z,17Z))
   H2O + Triacylglycerol (16:1(9Z)/20:5(5Z,8Z,11Z,14Z,17Z)/20:5(5Z,8Z,11Z,14Z,17Z)) -> 1,2-Diacyl-sn-glycerol(16:1(9Z)/20:5(5Z,8Z,11Z,14Z,17Z)) + H+ + (5Z,8Z,11Z,14Z,17Z)-eicosapentaenoic acid  (cytoplasm)
   Genes: (((((G_300209 or G_300343) or G_309283) or G_304803) or G_303351) or G_303272) or G_302917

12. Triacylglycerol acylhydrolase (20:5(5Z,8Z,11Z,14Z,17Z)/20:5(5Z,8Z,11Z,14Z,17Z)/16:4(6Z,9Z,12Z,15Z))
   Triacylglycerol (20:5(5Z,8Z,11Z,14Z,17Z)/20:5(5Z,8Z,11Z,14Z,17Z)/16:4(6Z,9Z,12Z,15Z)) + H2O -> H+ + 1,2-Diacyl-sn-glycerol(20:5(5Z,8Z,11Z,14Z,17Z)/20:5(5Z,8Z,11Z,14Z,17Z)) + (6Z,9Z,12Z,15Z)- hexadecatetraenoate (C16:4)  (cytoplasm)
   Genes: (((((G_300209 or G_300343) or G_309283) or G_304803) or G_303351) or G_303272) or G_302917

13. Diacylglycerol acylhydrolase (22:6(4Z,7Z,10Z,13Z,16Z,19Z)/18:1(9Z))
   H2O + 1,2-Diacyl-sn-glycerol(22:6(4Z,7Z,10Z,13Z,16Z,19Z)/18:1(9Z)) -> H+ + 1-acylglycerol (22:6(4Z,7Z,10Z,13Z,16Z,19Z)) + (9Z)-octadecenoic acid (C18:1)  (cytoplasm)
   Genes: (((((G_300209 or G_300343) or G_309283) or G_304803) or G_308578) or G_305547) or G_302917

14. 1-acylglycerol acylhydrolase (22:6(4Z,7Z,10Z,13Z,16Z,19Z))
   1-acylglycerol (22:6(4Z,7Z,10Z,13Z,16Z,19Z)) + H2O -> H+ + (4Z,7Z,10Z,13Z,16Z,19Z)-docosahexaenoate + Glycerol  (cytoplasm)
   Genes: ((((G_300209 or G_300343) or G_302037) or G_302917) or G_309400) or G_303719

15. Diacylglycerol acylhydrolase (20:5(5Z,8Z,11Z,14Z,17Z)/16:1(9Z))
   1,2-Diacyl-sn-glycerol(20:5(5Z,8Z,11Z,14Z,17Z)/16:1(9Z)) + H2O -> (9Z)-hexadecenoate + H+ + 1-acylglycerol (20:5(5Z,8Z,11Z,14Z,17Z))  (cytoplasm)
   Genes: (((((G_300209 or G_300343) or G_309283) or G_304803) or G_308578) or G_305547) or G_302917

16. Diacylglycerol acylhydrolase (20:5(5Z,8Z,11Z,14Z,17Z)/18:3(9Z,12Z,15Z))
   H2O + 1,2-Diacyl-sn-glycerol(20:5(5Z,8Z,11Z,14Z,17Z)/18:3(9Z,12Z,15Z)) -> H+ + 1-acylglycerol (20:5(5Z,8Z,11Z,14Z,17Z)) + (9Z,12Z,15Z)-octadecatrienoic acid  (cytoplasm)
   Genes: (((((G_300209 or G_300343) or G_309283) or G_304803) or G_308578) or G_305547) or G_302917

17. Diacylglycerol acylhydrolase (22:6(4Z,7Z,10Z,13Z,16Z,19Z)/18:0)
   1,2-Diacyl-sn-glycerol(22:6(4Z,7Z,10Z,13Z,16Z,19Z)/18:0) + H2O -> H+ + 1-acylglycerol (22:6(4Z,7Z,10Z,13Z,16Z,19Z)) + Octadecanoate (C18:0)  (cytoplasm)
   Genes: (((((G_300209 or G_300343) or G_309283) or G_304803) or G_308578) or G_305547) or G_302917

18. Triacylglycerol acylhydrolase (18:1(9Z)/16:0/16:0)
   Triacylglycerol (18:1(9Z)/16:0/16:0) + H2O -> Hexadecanoate (C16:0) + H+ + 1,2-Diacyl-sn-glycerol(18:1(9Z)/16:0)  (cytoplasm)
   Genes: (((((G_300209 or G_300343) or G_309283) or G_304803) or G_303351) or G_303272) or G_302917

19. Diacylglycerol acylhydrolase (18:1(9Z)/16:0)
   1,2-Diacyl-sn-glycerol(18:1(9Z)/16:0) + H2O -> Hexadecanoate (C16:0) + H+ + 1-acylglycerol (18:1(9Z))  (cytoplasm)
   Genes: (((((G_300209 or G_300343) or G_309283) or G_304803) or G_308578) or G_305547) or G_302917

20. 1-acylglycerol acylhydrolase (18:1(9Z))
   1-acylglycerol (18:1(9Z)) + H2O -> H+ + Glycerol + (9Z)-octadecenoic acid (C18:1)  (cytoplasm)
   Genes: ((((G_300209 or G_300343) or G_302037) or G_302917) or G_309400) or G_303719

21. Triacylglycerol acylhydrolase (16:1(9Z)/20:5(5Z,8Z,11Z,14Z,17Z)/18:2(9Z,12Z))
   Triacylglycerol (16:1(9Z)/20:5(5Z,8Z,11Z,14Z,17Z)/18:2(9Z,12Z)) + H2O -> 1,2-Diacyl-sn-glycerol(16:1(9Z)/20:5(5Z,8Z,11Z,14Z,17Z)) + H+ + (9Z,12Z)-octadecadienoate  (cytoplasm)
   Genes: (((((G_300209 or G_300343) or G_309283) or G_304803) or G_303351) or G_303272) or G_302917

22. Triacylglycerol acylhydrolase (20:5(5Z,8Z,11Z,14Z,17Z)/20:5(5Z,8Z,11Z,14Z,17Z)/20:5(5Z,8Z,11Z,14Z,17Z))
   Triacylglycerol (20:5(5Z,8Z,11Z,14Z,17Z)/20:5(5Z,8Z,11Z,14Z,17Z)/20:5(5Z,8Z,11Z,14Z,17Z)) + H2O -> H+ + 1,2-Diacyl-sn-glycerol(20:5(5Z,8Z,11Z,14Z,17Z)/20:5(5Z,8Z,11Z,14Z,17Z)) + (5Z,8Z,11Z,14Z,17Z)-eicosapentaenoic acid  (cytoplasm)
   Genes: (((((G_300209 or G_300343) or G_309283) or G_304803) or G_303351) or G_303272) or G_302917

23. Diacylglycerol acylhydrolase (20:5(5Z,8Z,11Z,14Z,17Z)/22:6(4Z,7Z,10Z,13Z,16Z,19Z))
   H2O + 1,2-Diacyl-sn-glycerol(20:5(5Z,8Z,11Z,14Z,17Z)/22:6(4Z,7Z,10Z,13Z,16Z,19Z)) -> H+ + 1-acylglycerol (20:5(5Z,8Z,11Z,14Z,17Z)) + (4Z,7Z,10Z,13Z,16Z,19Z)-docosahexaenoate  (cytoplasm)
   Genes: (((((G_300209 or G_300343) or G_309283) or G_304803) or G_308578) or G_305547) or G_302917

24. Triacylglycerol acylhydrolase (18:1(9Z)/20:5(5Z,8Z,11Z,14Z,17Z)/20:5(5Z,8Z,11Z,14Z,17Z))
   Triacylglycerol (18:1(9Z)/20:5(5Z,8Z,11Z,14Z,17Z)/20:5(5Z,8Z,11Z,14Z,17Z)) + H2O -> H+ + (5Z,8Z,11Z,14Z,17Z)-eicosapentaenoic acid + 1,2-Diacyl-sn-glycerol(18:1(9Z)/20:5(5Z,8Z,11Z,14Z,17Z))  (cytoplasm)
   Genes: (((((G_300209 or G_300343) or G_309283) or G_304803) or G_303351) or G_303272) or G_302917

25. Diacylglycerol acylhydrolase (18:1(9Z)/20:5(5Z,8Z,11Z,14Z,17Z))
   1,2-Diacyl-sn-glycerol(18:1(9Z)/20:5(5Z,8Z,11Z,14Z,17Z)) + H2O -> H+ + (5Z,8Z,11Z,14Z,17Z)-eicosapentaenoic acid + 1-acylglycerol (18:1(9Z))  (cytoplasm)
   Genes: (((((G_300209 or G_300343) or G_309283) or G_304803) or G_308578) or G_305547) or G_302917

26. Diacylglycerol acylhydrolase (16:1(9Z)/18:1(9Z))
   1,2-Diacyl-sn-glycerol(16:1(9Z)/18:1(9Z)) + H2O -> H+ + 1-acylglycerol (16:1(9Z)) + (9Z)-octadecenoic acid (C18:1)  (cytoplasm)
   Genes: (((((G_300209 or G_300343) or G_309283) or G_304803) or G_308578) or G_305547) or G_302917

27. Triacylglycerol acylhydrolase (16:1(9Z)/20:4(5Z,8Z,11Z,14Z)/16:1(9Z))
   Triacylglycerol (16:1(9Z)/20:4(5Z,8Z,11Z,14Z)/16:1(9Z)) + H2O -> (9Z)-hexadecenoate + H+ + 1,2-Diacyl-sn-glycerol(16:1(9Z)/20:4(5Z,8Z,11Z,14Z))  (cytoplasm)
   Genes: (((((G_300209 or G_300343) or G_309283) or G_304803) or G_303351) or G_303272) or G_302917

28. Diacylglycerol acylhydrolase (16:1(9Z)/20:4(5Z,8Z,11Z,14Z))
   1,2-Diacyl-sn-glycerol(16:1(9Z)/20:4(5Z,8Z,11Z,14Z)) + H2O -> H+ + 1-acylglycerol (16:1(9Z)) + (5Z,8Z,11Z,14Z)-eicosatetraenoic acid  (cytoplasm)
   Genes: (((((G_300209 or G_300343) or G_309283) or G_304803) or G_308578) or G_305547) or G_302917

29. Triacylglycerol acylhydrolase (22:6(4Z,7Z,10Z,13Z,16Z,19Z)/20:5(5Z,8Z,11Z,14Z,17Z)/22:6(4Z,7Z,10Z,13Z,16Z,19Z))
   Triacylglycerol (22:6(4Z,7Z,10Z,13Z,16Z,19Z)/20:5(5Z,8Z,11Z,14Z,17Z)/22:6(4Z,7Z,10Z,13Z,16Z,19Z)) + H2O -> H+ + (4Z,7Z,10Z,13Z,16Z,19Z)-docosahexaenoate + 1,2-Diacyl-sn-glycerol(22:6(4Z,7Z,10Z,13Z,16Z,19Z)/20:5(5Z,8Z,11Z,14Z,17Z))  (cytoplasm)
   Genes: (((((G_300209 or G_300343) or G_309283) or G_304803) or G_303351) or G_303272) or G_302917

30. Diacylglycerol acylhydrolase (22:6(4Z,7Z,10Z,13Z,16Z,19Z)/20:5(5Z,8Z,11Z,14Z,17Z))
   1,2-Diacyl-sn-glycerol(22:6(4Z,7Z,10Z,13Z,16Z,19Z)/20:5(5Z,8Z,11Z,14Z,17Z)) + H2O -> H+ + (5Z,8Z,11Z,14Z,17Z)-eicosapentaenoic acid + 1-acylglycerol (22:6(4Z,7Z,10Z,13Z,16Z,19Z))  (cytoplasm)
   Genes: (((((G_300209 or G_300343) or G_309283) or G_304803) or G_308578) or G_305547) or G_302917

31. Triacylglycerol acylhydrolase (18:1(9Z)/16:1(9Z)/16:1(9Z))
   Triacylglycerol (18:1(9Z)/16:1(9Z)/16:1(9Z)) + H2O -> (9Z)-hexadecenoate + H+ + 1,2-Diacyl-sn-glycerol(18:1(9Z)/16:1(9Z))  (cytoplasm)
   Genes: (((((G_300209 or G_300343) or G_309283) or G_304803) or G_303351) or G_303272) or G_302917

32. Diacylglycerol acylhydrolase (18:1(9Z)/16:1(9Z))
   1,2-Diacyl-sn-glycerol(18:1(9Z)/16:1(9Z)) + H2O -> (9Z)-hexadecenoate + H+ + 1-acylglycerol (18:1(9Z))  (cytoplasm)
   Genes: (((((G_300209 or G_300343) or G_309283) or G_304803) or G_308578) or G_305547) or G_302917

33. Triacylglycerol acylhydrolase (16:1(9Z)/20:4(5Z,8Z,11Z,14Z)/16:0)
   Triacylglycerol (16:1(9Z)/20:4(5Z,8Z,11Z,14Z)/16:0) + H2O -> Hexadecanoate (C16:0) + H+ + 1,2-Diacyl-sn-glycerol(16:1(9Z)/20:4(5Z,8Z,11Z,14Z))  (cytoplasm)
   Genes: (((((G_300209 or G_300343) or G_309283) or G_304803) or G_303351) or G_303272) or G_302917

34. Diacylglycerol acylhydrolase (20:5(5Z,8Z,11Z,14Z,17Z)/16:0)
   1,2-Diacyl-sn-glycerol(20:5(5Z,8Z,11Z,14Z,17Z)/16:0) + H2O -> Hexadecanoate (C16:0) + H+ + 1-acylglycerol (20:5(5Z,8Z,11Z,14Z,17Z))  (cytoplasm)
   Genes: (((((G_300209 or G_300343) or G_309283) or G_304803) or G_308578) or G_305547) or G_302917

35. Triacylglycerol acylhydrolase (16:1(9Z)/20:5(5Z,8Z,11Z,14Z,17Z)/16:3(6Z,9Z,12Z))
   Triacylglycerol (16:1(9Z)/20:5(5Z,8Z,11Z,14Z,17Z)/16:3(6Z,9Z,12Z)) + H2O -> 1,2-Diacyl-sn-glycerol(16:1(9Z)/20:5(5Z,8Z,11Z,14Z,17Z)) + H+ + (6Z,9Z,12Z)-hexadecatrienoate (C16:3)  (cytoplasm)
   Genes: (((((G_300209 or G_300343) or G_309283) or G_304803) or G_303351) or G_303272) or G_302917

36. Diacylglycerol acylhydrolase (22:6(4Z,7Z,10Z,13Z,16Z,19Z)/16:1(9Z))
   H2O + 1,2-Diacyl-sn-glycerol(22:6(4Z,7Z,10Z,13Z,16Z,19Z)/16:1(9Z)) -> (9Z)-hexadecenoate + H+ + 1-acylglycerol (22:6(4Z,7Z,10Z,13Z,16Z,19Z))  (cytoplasm)
   Genes: (((((G_300209 or G_300343) or G_309283) or G_304803) or G_308578) or G_305547) or G_302917

37. Triacylglycerol acylhydrolase (20:5(5Z,8Z,11Z,14Z,17Z)/20:5(5Z,8Z,11Z,14Z,17Z)/16:0)
   H2O + Triacylglycerol (20:5(5Z,8Z,11Z,14Z,17Z)/20:5(5Z,8Z,11Z,14Z,17Z)/16:0) -> Hexadecanoate (C16:0) + H+ + 1,2-Diacyl-sn-glycerol(20:5(5Z,8Z,11Z,14Z,17Z)/20:5(5Z,8Z,11Z,14Z,17Z))  (cytoplasm)
   Genes: (((((G_300209 or G_300343) or G_309283) or G_304803) or G_303351) or G_303272) or G_302917

38. Diacylglycerol acylhydrolase (18:1(9Z)/18:0)
   1,2-Diacyl-sn-glycerol(18:1(9Z)/18:0) + H2O -> H+ + Octadecanoate (C18:0) + 1-acylglycerol (18:1(9Z))  (cytoplasm)
   Genes: (((((G_300209 or G_300343) or G_309283) or G_304803) or G_308578) or G_305547) or G_302917

39. Triacylglycerol acylhydrolase (20:5(5Z,8Z,11Z,14Z,17Z)/20:5(5Z,8Z,11Z,14Z,17Z)/16:3(6Z,9Z,12Z))
   Triacylglycerol (20:5(5Z,8Z,11Z,14Z,17Z)/20:5(5Z,8Z,11Z,14Z,17Z)/16:3(6Z,9Z,12Z)) + H2O -> H+ + 1,2-Diacyl-sn-glycerol(20:5(5Z,8Z,11Z,14Z,17Z)/20:5(5Z,8Z,11Z,14Z,17Z)) + (6Z,9Z,12Z)-hexadecatrienoate (C16:3)  (cytoplasm)
   Genes: (((((G_300209 or G_300343) or G_309283) or G_304803) or G_303351) or G_303272) or G_302917

40. Triacylglycerol acylhydrolase (16:1(9Z)/20:5(5Z,8Z,11Z,14Z,17Z)/20:4(5Z,8Z,11Z,14Z))
   Triacylglycerol (16:1(9Z)/20:5(5Z,8Z,11Z,14Z,17Z)/20:4(5Z,8Z,11Z,14Z)) + H2O -> 1,2-Diacyl-sn-glycerol(16:1(9Z)/20:5(5Z,8Z,11Z,14Z,17Z)) + H+ + (5Z,8Z,11Z,14Z)-eicosatetraenoic acid  (cytoplasm)
   Genes: (((((G_300209 or G_300343) or G_309283) or G_304803) or G_303351) or G_303272) or G_302917

41. Triacylglycerol acylhydrolase (16:1(9Z)/20:4(5Z,8Z,11Z,14Z)/20:4(5Z,8Z,11Z,14Z))
   Triacylglycerol (16:1(9Z)/20:4(5Z,8Z,11Z,14Z)/20:4(5Z,8Z,11Z,14Z)) + H2O -> H+ + 1,2-Diacyl-sn-glycerol(16:1(9Z)/20:4(5Z,8Z,11Z,14Z)) + (5Z,8Z,11Z,14Z)-eicosatetraenoic acid  (cytoplasm)
   Genes: (((((G_300209 or G_300343) or G_309283) or G_304803) or G_303351) or G_303272) or G_302917

42. Triacylglycerol acylhydrolase (16:1(9Z)/16:1(9Z)/16:0)
   Triacylglycerol (16:1(9Z)/16:1(9Z)/16:0) + H2O -> Hexadecanoate (C16:0) + H+ + 1,2-Diacyl-sn-glycerol(16:1(9Z)/16:1(9Z))  (cytoplasm)
   Genes: (((((G_300209 or G_300343) or G_309283) or G_304803) or G_303351) or G_303272) or G_302917

43. Diacylglycerol acylhydrolase (20:5(5Z,8Z,11Z,14Z,17Z)/18:1(9Z))
   1,2-Diacyl-sn-glycerol(20:5(5Z,8Z,11Z,14Z,17Z)/18:1(9Z)) + H2O -> H+ + 1-acylglycerol (20:5(5Z,8Z,11Z,14Z,17Z)) + (9Z)-octadecenoic acid (C18:1)  (cytoplasm)
   Genes: (((((G_300209 or G_300343) or G_309283) or G_304803) or G_308578) or G_305547) or G_302917

44. Triacylglycerol acylhydrolase (16:1(9Z)/16:1(9Z)/18:1(9Z))
   Triacylglycerol (16:1(9Z)/16:1(9Z)/18:1(9Z)) + H2O -> H+ + (9Z)-octadecenoic acid (C18:1) + 1,2-Diacyl-sn-glycerol(16:1(9Z)/16:1(9Z))  (cytoplasm)
   Genes: (((((G_300209 or G_300343) or G_309283) or G_304803) or G_303351) or G_303272) or G_302917

45. Triacylglycerol acylhydrolase (16:1(9Z)/16:0/20:5(5Z,8Z,11Z,14Z,17Z))
   Triacylglycerol (16:1(9Z)/16:0/20:5(5Z,8Z,11Z,14Z,17Z)) + H2O -> H+ + 1,2-Diacyl-sn-glycerol(16:1(9Z)/16:0) + (5Z,8Z,11Z,14Z,17Z)-eicosapentaenoic acid  (cytoplasm)
   Genes: (((((G_300209 or G_300343) or G_309283) or G_304803) or G_303351) or G_303272) or G_302917

46. Diacylglycerol acylhydrolase (16:1(9Z)/16:0)
   1,2-Diacyl-sn-glycerol(16:1(9Z)/16:0) + H2O -> Hexadecanoate (C16:0) + H+ + 1-acylglycerol (16:1(9Z))  (cytoplasm)
   Genes: (((((G_300209 or G_300343) or G_309283) or G_304803) or G_308578) or G_305547) or G_302917

47. Diacylglycerol acylhydrolase (16:1(9Z)/18:3(9Z,12Z,15Z))
   H2O + 1,2-Diacyl-sn-glycerol(16:1(9Z)/18:3(9Z,12Z,15Z)) -> H+ + 1-acylglycerol (16:1(9Z)) + (9Z,12Z,15Z)-octadecatrienoic acid  (cytoplasm)
   Genes: (((((G_300209 or G_300343) or G_309283) or G_304803) or G_308578) or G_305547) or G_302917

48. Triacylglycerol acylhydrolase (16:1(9Z)/20:5(5Z,8Z,11Z,14Z,17Z)/18:3(6Z,9Z,12Z))
   Triacylglycerol (16:1(9Z)/20:5(5Z,8Z,11Z,14Z,17Z)/18:3(6Z,9Z,12Z)) + H2O -> 1,2-Diacyl-sn-glycerol(16:1(9Z)/20:5(5Z,8Z,11Z,14Z,17Z)) + H+ + (6Z,9Z,12Z)-octadecatrienoic acid  (cytoplasm)
   Genes: (((((G_300209 or G_300343) or G_309283) or G_304803) or G_303351) or G_303272) or G_302917

49. Diacylglycerol acylhydrolase (20:5(5Z,8Z,11Z,14Z,17Z)/18:0)
   H2O + 1,2-Diacyl-sn-glycerol(20:5(5Z,8Z,11Z,14Z,17Z)/18:0) -> H+ + 1-acylglycerol (20:5(5Z,8Z,11Z,14Z,17Z)) + Octadecanoate (C18:0)  (cytoplasm)
   Genes: (((((G_300209 or G_300343) or G_309283) or G_304803) or G_308578) or G_305547) or G_302917

50. Diacylglycerol acylhydrolase (16:1(9Z)/18:0)
   1,2-Diacyl-sn-glycerol(16:1(9Z)/18:0) + H2O -> H+ + 1-acylglycerol (16:1(9Z)) + Octadecanoate (C18:0)  (cytoplasm)
   Genes: (((((G_300209 or G_300343) or G_309283) or G_304803) or G_308578) or G_305547) or G_302917

51. Triacylglycerol acylhydrolase (18:1(9Z)/16:1(9Z)/18:1(9Z))
   Triacylglycerol (18:1(9Z)/16:1(9Z)/18:1(9Z)) + H2O -> H+ + 1,2-Diacyl-sn-glycerol(18:1(9Z)/16:1(9Z)) + (9Z)-octadecenoic acid (C18:1)  (cytoplasm)
   Genes: (((((G_300209 or G_300343) or G_309283) or G_304803) or G_303351) or G_303272) or G_302917

52. Triacylglycerol acylhydrolase (16:1(9Z)/20:5(5Z,8Z,11Z,14Z,17Z)/16:4(6Z,9Z,12Z,15Z))
   Triacylglycerol (16:1(9Z)/20:5(5Z,8Z,11Z,14Z,17Z)/16:4(6Z,9Z,12Z,15Z)) + H2O -> 1,2-Diacyl-sn-glycerol(16:1(9Z)/20:5(5Z,8Z,11Z,14Z,17Z)) + H+ + (6Z,9Z,12Z,15Z)- hexadecatetraenoate (C16:4)  (cytoplasm)
   Genes: (((((G_300209 or G_300343) or G_309283) or G_304803) or G_303351) or G_303272) or G_302917

53. Triacylglycerol acylhydrolase (16:1(9Z)/16:1(9Z)/16:1(9Z))
   H2O + Triacylglycerol (16:1(9Z)/16:1(9Z)/16:1(9Z)) -> (9Z)-hexadecenoate + H+ + 1,2-Diacyl-sn-glycerol(16:1(9Z)/16:1(9Z))  (cytoplasm)
   Genes: (((((G_300209 or G_300343) or G_309283) or G_304803) or G_303351) or G_303272) or G_302917

54. Diacylglycerol acylhydrolase (20:5(5Z,8Z,11Z,14Z,17Z)/20:4(5Z,8Z,11Z,14Z))
   1,2-Diacyl-sn-glycerol(20:5(5Z,8Z,11Z,14Z,17Z)/20:4(5Z,8Z,11Z,14Z)) + H2O -> H+ + 1-acylglycerol (20:5(5Z,8Z,11Z,14Z,17Z)) + (5Z,8Z,11Z,14Z)-eicosatetraenoic acid  (cytoplasm)
   Genes: (((((G_300209 or G_300343) or G_309283) or G_304803) or G_308578) or G_305547) or G_302917

55. Triacylglycerol acylhydrolase (18:1(9Z)/16:0/16:1(9Z))
   Triacylglycerol (18:1(9Z)/16:0/16:1(9Z)) + H2O -> (9Z)-hexadecenoate + H+ + 1,2-Diacyl-sn-glycerol(18:1(9Z)/16:0)  (cytoplasm)
   Genes: (((((G_300209 or G_300343) or G_309283) or G_304803) or G_303351) or G_303272) or G_302917

56. Triacylglycerol acylhydrolase (16:1(9Z)/20:5(5Z,8Z,11Z,14Z,17Z)/18:1(9Z))
   Triacylglycerol (16:1(9Z)/20:5(5Z,8Z,11Z,14Z,17Z)/18:1(9Z)) + H2O -> 1,2-Diacyl-sn-glycerol(16:1(9Z)/20:5(5Z,8Z,11Z,14Z,17Z)) + H+ + (9Z)-octadecenoic acid (C18:1)  (cytoplasm)
   Genes: (((((G_300209 or G_300343) or G_309283) or G_304803) or G_303351) or G_303272) or G_302917

57. Diacylglycerol acylhydrolase (18:1(9Z)/22:6(4Z,7Z,10Z,13Z,16Z,19Z))
   1,2-Diacyl-sn-glycerol(18:1(9Z)/22:6(4Z,7Z,10Z,13Z,16Z,19Z)) + H2O -> H+ + (4Z,7Z,10Z,13Z,16Z,19Z)-docosahexaenoate + 1-acylglycerol (18:1(9Z))  (cytoplasm)
   Genes: (((((G_300209 or G_300343) or G_309283) or G_304803) or G_308578) or G_305547) or G_302917

58. Diacylglycerol acylhydrolase (22:6(4Z,7Z,10Z,13Z,16Z,19Z)/22:6(4Z,7Z,10Z,13Z,16Z,19Z))
   1,2-Diacyl-sn-glycerol(22:6(4Z,7Z,10Z,13Z,16Z,19Z)/22:6(4Z,7Z,10Z,13Z,16Z,19Z)) + H2O -> H+ + (4Z,7Z,10Z,13Z,16Z,19Z)-docosahexaenoate + 1-acylglycerol (22:6(4Z,7Z,10Z,13Z,16Z,19Z))  (cytoplasm)
   Genes: (((((G_300209 or G_300343) or G_309283) or G_304803) or G_308578) or G_305547) or G_302917

59. Triacylglycerol acylhydrolase (22:6(4Z,7Z,10Z,13Z,16Z,19Z)/20:5(5Z,8Z,11Z,14Z,17Z)/20:4(5Z,8Z,11Z,14Z))
   Triacylglycerol (22:6(4Z,7Z,10Z,13Z,16Z,19Z)/20:5(5Z,8Z,11Z,14Z,17Z)/20:4(5Z,8Z,11Z,14Z)) + H2O -> H+ + 1,2-Diacyl-sn-glycerol(22:6(4Z,7Z,10Z,13Z,16Z,19Z)/20:5(5Z,8Z,11Z,14Z,17Z)) + (5Z,8Z,11Z,14Z)-eicosatetraenoic acid  (cytoplasm)
   Genes: (((((G_300209 or G_300343) or G_309283) or G_304803) or G_303351) or G_303272) or G_302917

60. Triacylglycerol acylhydrolase (20:5(5Z,8Z,11Z,14Z,17Z)/20:5(5Z,8Z,11Z,14Z,17Z)/20:4(5Z,8Z,11Z,14Z))
   Triacylglycerol (20:5(5Z,8Z,11Z,14Z,17Z)/20:5(5Z,8Z,11Z,14Z,17Z)/20:4(5Z,8Z,11Z,14Z)) + H2O -> H+ + 1,2-Diacyl-sn-glycerol(20:5(5Z,8Z,11Z,14Z,17Z)/20:5(5Z,8Z,11Z,14Z,17Z)) + (5Z,8Z,11Z,14Z)-eicosatetraenoic acid  (cytoplasm)
   Genes: (((((G_300209 or G_300343) or G_309283) or G_304803) or G_303351) or G_303272) or G_302917

61. Triacylglycerol acylhydrolase (18:1(9Z)/20:5(5Z,8Z,11Z,14Z,17Z)/22:6(4Z,7Z,10Z,13Z,16Z,19Z))
   H2O + Triacylglycerol (18:1(9Z)/20:5(5Z,8Z,11Z,14Z,17Z)/22:6(4Z,7Z,10Z,13Z,16Z,19Z)) -> H+ + (4Z,7Z,10Z,13Z,16Z,19Z)-docosahexaenoate + 1,2-Diacyl-sn-glycerol(18:1(9Z)/20:5(5Z,8Z,11Z,14Z,17Z))  (cytoplasm)
   Genes: (((((G_300209 or G_300343) or G_309283) or G_304803) or G_303351) or G_303272) or G_302917

62. Diacylglycerol acylhydrolase (22:6(4Z,7Z,10Z,13Z,16Z,19Z)/16:0)
   H2O + 1,2-Diacyl-sn-glycerol(22:6(4Z,7Z,10Z,13Z,16Z,19Z)/16:0) -> Hexadecanoate (C16:0) + H+ + 1-acylglycerol (22:6(4Z,7Z,10Z,13Z,16Z,19Z))  (cytoplasm)
   Genes: (((((G_300209 or G_300343) or G_309283) or G_304803) or G_308578) or G_305547) or G_302917

63. Diacylglycerol acylhydrolase (16:1(9Z)/18:2(9Z,12Z))
   1,2-Diacyl-sn-glycerol(16:1(9Z)/18:2(9Z,12Z)) + H2O -> H+ + (9Z,12Z)-octadecadienoate + 1-acylglycerol (16:1(9Z))  (cytoplasm)
   Genes: (((((G_300209 or G_300343) or G_309283) or G_304803) or G_308578) or G_305547) or G_302917

64. Triacylglycerol acylhydrolase (16:1(9Z)/20:5(5Z,8Z,11Z,14Z,17Z)/16:1(9Z))
   Triacylglycerol (16:1(9Z)/20:5(5Z,8Z,11Z,14Z,17Z)/16:1(9Z)) + H2O -> 1,2-Diacyl-sn-glycerol(16:1(9Z)/20:5(5Z,8Z,11Z,14Z,17Z)) + (9Z)-hexadecenoate + H+  (cytoplasm)
   Genes: (((((G_300209 or G_300343) or G_309283) or G_304803) or G_303351) or G_303272) or G_302917

65. Triacylglycerol acylhydrolase (20:5(5Z,8Z,11Z,14Z,17Z)/20:5(5Z,8Z,11Z,14Z,17Z)/18:3(6Z,9Z,12Z))
   Triacylglycerol (20:5(5Z,8Z,11Z,14Z,17Z)/20:5(5Z,8Z,11Z,14Z,17Z)/18:3(6Z,9Z,12Z)) + H2O -> H+ + 1,2-Diacyl-sn-glycerol(20:5(5Z,8Z,11Z,14Z,17Z)/20:5(5Z,8Z,11Z,14Z,17Z)) + (6Z,9Z,12Z)-octadecatrienoic acid  (cytoplasm)
   Genes: (((((G_300209 or G_300343) or G_309283) or G_304803) or G_303351) or G_303272) or G_302917

66. Diacylglycerol acylhydrolase (20:5(5Z,8Z,11Z,14Z,17Z)/18:2(9Z,12Z))
   1,2-Diacyl-sn-glycerol(20:5(5Z,8Z,11Z,14Z,17Z)/18:2(9Z,12Z)) + H2O -> H+ + 1-acylglycerol (20:5(5Z,8Z,11Z,14Z,17Z)) + (9Z,12Z)-octadecadienoate  (cytoplasm)
   Genes: (((((G_300209 or G_300343) or G_309283) or G_304803) or G_308578) or G_305547) or G_302917

67. Triacylglycerol acylhydrolase (16:1(9Z)/16:0/18:2(9Z,12Z))
   Triacylglycerol (16:1(9Z)/16:0/18:2(9Z,12Z)) + H2O -> H+ + 1,2-Diacyl-sn-glycerol(16:1(9Z)/16:0) + (9Z,12Z)-octadecadienoate  (cytoplasm)
   Genes: (((((G_300209 or G_300343) or G_309283) or G_304803) or G_303351) or G_303272) or G_302917

68. Diacylglycerol acylhydrolase (20:5(5Z,8Z,11Z,14Z,17Z)/18:3(6Z,9Z,12Z))
   H2O + 1,2-Diacyl-sn-glycerol(20:5(5Z,8Z,11Z,14Z,17Z)/18:3(6Z,9Z,12Z)) -> H+ + 1-acylglycerol (20:5(5Z,8Z,11Z,14Z,17Z)) + (6Z,9Z,12Z)-octadecatrienoic acid  (cytoplasm)
   Genes: (((((G_300209 or G_300343) or G_309283) or G_304803) or G_308578) or G_305547) or G_302917

69. Triacylglycerol acylhydrolase (16:1(9Z)/22:6(4Z,7Z,10Z,13Z,16Z,19Z)/16:4(6Z,9Z,12Z,15Z))
   Triacylglycerol (16:1(9Z)/22:6(4Z,7Z,10Z,13Z,16Z,19Z)/16:4(6Z,9Z,12Z,15Z)) + H2O -> H+ + (6Z,9Z,12Z,15Z)- hexadecatetraenoate (C16:4) + 1,2-Diacyl-sn-glycerol(16:1(9Z)/22:6(4Z,7Z,10Z,13Z,16Z,19Z))  (cytoplasm)
   Genes: (((((G_300209 or G_300343) or G_309283) or G_304803) or G_303351) or G_303272) or G_302917

70. Diacylglycerol acylhydrolase (16:1(9Z)/22:6(4Z,7Z,10Z,13Z,16Z,19Z))
   H2O + 1,2-Diacyl-sn-glycerol(16:1(9Z)/22:6(4Z,7Z,10Z,13Z,16Z,19Z)) -> H+ + (4Z,7Z,10Z,13Z,16Z,19Z)-docosahexaenoate + 1-acylglycerol (16:1(9Z))  (cytoplasm)
   Genes: (((((G_300209 or G_300343) or G_309283) or G_304803) or G_308578) or G_305547) or G_302917

71. Diacylglycerol acylhydrolase (18:1(9Z)/18:1(9Z))
   1,2-Diacyl-sn-glycerol(18:1(9Z)/18:1(9Z)) + H2O -> H+ + (9Z)-octadecenoic acid (C18:1) + 1-acylglycerol (18:1(9Z))  (cytoplasm)
   Genes: (((((G_300209 or G_300343) or G_309283) or G_304803) or G_308578) or G_305547) or G_302917

72. Triacylglycerol acylhydrolase (16:1(9Z)/16:0/16:0)
   Triacylglycerol (16:1(9Z)/16:0/16:0) + H2O -> Hexadecanoate (C16:0) + H+ + 1,2-Diacyl-sn-glycerol(16:1(9Z)/16:0)  (cytoplasm)
   Genes: (((((G_300209 or G_300343) or G_309283) or G_304803) or G_303351) or G_303272) or G_302917

73. Triacylglycerol acylhydrolase (16:1(9Z)/16:1(9Z)/18:2(9Z,12Z))
   Triacylglycerol (16:1(9Z)/16:1(9Z)/18:2(9Z,12Z)) + H2O -> H+ + (9Z,12Z)-octadecadienoate + 1,2-Diacyl-sn-glycerol(16:1(9Z)/16:1(9Z))  (cytoplasm)
   Genes: (((((G_300209 or G_300343) or G_309283) or G_304803) or G_303351) or G_303272) or G_302917

74. Diacylglycerol acylhydrolase (18:2(9Z,12Z)/18:2(9Z,12Z))
   1,2-Diacyl-sn-glycerol(18:2(9Z,12Z)/18:2(9Z,12Z)) + H2O -> H+ + (9Z,12Z)-octadecadienoate + 1-acylglycerol (18:2(9Z,12Z))  (cytoplasm)
   Genes: (((((G_300209 or G_300343) or G_309283) or G_304803) or G_308578) or G_305547) or G_302917

75. 1-acylglycerol acylhydrolase (18:2(9Z,12Z))
   H2O + 1-acylglycerol (18:2(9Z,12Z)) -> H+ + (9Z,12Z)-octadecadienoate + Glycerol  (cytoplasm)
   Genes: ((((G_300209 or G_300343) or G_302037) or G_302917) or G_309400) or G_303719

76. Diacylglycerol acylhydrolase (16:1(9Z)/18:3(6Z,9Z,12Z))
   1,2-Diacyl-sn-glycerol(16:1(9Z)/18:3(6Z,9Z,12Z)) + H2O -> H+ + 1-acylglycerol (16:1(9Z)) + (6Z,9Z,12Z)-octadecatrienoic acid  (cytoplasm)
   Genes: (((((G_300209 or G_300343) or G_309283) or G_304803) or G_308578) or G_305547) or G_302917

77. Triacylglycerol acylhydrolase (22:6(4Z,7Z,10Z,13Z,16Z,19Z)/20:5(5Z,8Z,11Z,14Z,17Z)/16:4(6Z,9Z,12Z,15Z))
   H2O + Triacylglycerol (22:6(4Z,7Z,10Z,13Z,16Z,19Z)/20:5(5Z,8Z,11Z,14Z,17Z)/16:4(6Z,9Z,12Z,15Z)) -> H+ + 1,2-Diacyl-sn-glycerol(22:6(4Z,7Z,10Z,13Z,16Z,19Z)/20:5(5Z,8Z,11Z,14Z,17Z)) + (6Z,9Z,12Z,15Z)- hexadecatetraenoate (C16:4)  (cytoplasm)
   Genes: (((((G_300209 or G_300343) or G_309283) or G_304803) or G_303351) or G_303272) or G_302917

78. Triacylglycerol acylhydrolase (16:1(9Z)/16:0/18:1(9Z))
   Triacylglycerol (16:1(9Z)/16:0/18:1(9Z)) + H2O -> H+ + 1,2-Diacyl-sn-glycerol(16:1(9Z)/16:0) + (9Z)-octadecenoic acid (C18:1)  (cytoplasm)
   Genes: (((((G_300209 or G_300343) or G_309283) or G_304803) or G_303351) or G_303272) or G_302917

Genes: G_300209, G_300343, G_309283, G_304803, G_303351, G_303272, G_302917, G_302037, G_309400, G_303719, G_308578, G_305547

Subsystem: Triacylglycerol degradation